Complex: Arntl-Clock-Cry2 complex
Organism: Mus musculus
Source: CORUM 5.0

Subunits:
- Bmal1
- Clock
- Cry2